Organism: Homo sapiens
Location: Cell membrane; Single-pass membrane protein
Specific function: May play a role as calcium-regulated intrinsic membrane protein
Domains: C2 (PF00168)

## Associated metabolites
Calcium

## References
PMID 14702039, PMID 15489334, PMID 17360437, PMID 11543631

Protein: Extended synaptotagmin-3 (gene ESYT3, UniProt A0FGR9, HMDBP07673, locus 3q22.3); also called Chr3Syt, E-Syt3